Ehd2 (MGI:MGI:2154274)
GO-CAM causal activity model. Organism: Mus musculus.

Annotated activities:
- Ehd2 acts causally upstream of or within endocytosis [direct assay: PMID 14676205]
- Ehd2 acts causally upstream of or within cortical actin cytoskeleton organization [direct assay: PMID 15247266]
- Ehd2 has protein binding; input Ank2; occurs in heart [physical interaction: PMID 20489164]
- Ehd2 has protein binding; input Actr3 [physical interaction: PMID 15247266]
- Ehd2 has protein domain specific binding [direct assay: PMID 14676205]
Other statements:
- Ehd2 (located in caveola) [sequence orthology: PMID 24013648]
- Ehd2 (located in membrane) [direct assay: PMID 14676205]
- Ehd2 (located in perinuclear region of cytoplasm (part of heart; part of cardiac muscle cell)) [direct assay: PMID 20489164]
- Ehd2 (located in plasma membrane) [direct assay: PMID 15247266]